Organism: Xylella fastidiosa (strain 9a5c)

Sub-pathway: sn-glycerol 3-phosphate from glycerol
Step 1 of 1: Glycerol kinase, gene glpK (XF_2268), UniProt Q9PB76, EC 2.7.1.30
  glycerol + ATP = sn-glycerol 3-phosphate + ADP + H(+) [RHEA:21644]
  Regulation: Inhibited by fructose 1,6-bisphosphate (FBP).
  Function: Key enzyme in the regulation of glycerol uptake and metabolism. Catalyzes the phosphorylation of glycerol to yield sn-glycerol 3-phosphate.
  Evidence for the pathway: by sequence model

Pathway: glycerol degradation via glycerol kinase pathway (polyol metabolism) in Xylella fastidiosa (strain 9a5c).
